L-homocysteine biosynthesis in Schizosaccharomyces pombe (strain 972 / ATCC 24843) (Fission yeast)

Class: Amino-acid biosynthesis

Sub-pathway: L-homocysteine from S-adenosyl-L-homocysteine
Step 1 of 1: Adenosylhomocysteinase, gene pi047, UniProt O13639, EC 3.13.2.1
  S-adenosyl-L-homocysteine + H2O = L-homocysteine + adenosine [RHEA:21708]
  Cofactors: NAD(+)
  Function: Adenosylhomocysteine is a competitive inhibitor of S-adenosyl-L-methionine-dependent methyl transferase reactions; therefore adenosylhomocysteinase may play a key role in the control of methylations via regulation of the intracellular concentration of adenosylhomocysteine.
